ACACA: pathway-derived functional interactions
Reactome functional interaction network. Organism: Homo sapiens.

- ACACA is acted on by [catalysis] HLCS.
- ACACA is acted on by [expression control] CEBPA, SP3, SREBF1, USF1, USF2.